Potential mechanism of TIEG and cardiac hypertrophy
TGFβ Inducible Early Gene-1 (TIEG1) and Cardiac Hypertrophy: Discovery and Characterization of a Novel Signaling Pathway. Nalini M. Rajamannan, et al. J Cell Biochem. ;100(2):315-325. PMC3927779, F5

Potential mechanism of TIEG and cardiac hypertrophy. Panel A: Normal TIEG action. Panel B: Repressed or absent TIEG.

Automatic matches of the figure's words to Homo sapiens gene names (unchecked): KLF10, TGFB3, TGFB2, PTTG1, TGFB1
